(Gal)4 (GlcNAc)2
KEGG glycan G06244

[Properties]
* Mass: 1073
* Composition: (Gal)4 (GlcNAc)2

[Cross-references]
* CCSD
* GlyTouCan: G12619BR
* JCGGDB: JCGG-STR012297
